Tiprl: innate immunity interactions
Curated in InnateDB. Organism: Mus musculus.

- Map3k7 interacts with Tiprl (physical association). coimmunoprecipitation, fibroblast, skin fibroblast, PMID 18456659